MNXR195140: peroxidase

Reaction: 2 p-Anisidine + H2O2 = 2 4-Methoxyanilino radical + 2 H2O
Not balanced or not checked.
Compounds:
- p-Anisidine (MNXM1099767; sabiorkM:30261)
- H2O2 (MNXM732620; chebi:16240), H2O2, charge 0, SMILES [H]OO[H]
- 4-Methoxyanilino radical (MNXM1137156; sabiorkM:26563)
- H2O (WATER; mnx:WATER), H2O, charge 0, SMILES [H]O[H]
EC numbers: 1.11.1.7 (peroxidase)

The same reaction in each source database:
- SABIO-RK 15753: H2O2 + 2 p-Anisidine = 2 H2O + 2 4-Methoxyanilino radical
